Equation: quercetin + S-adenosyl-L-methionine = isorhamnetin + S-adenosyl-L-homocysteine + H(+)
Left side:
- quercetin [quercetin-7-olate]: CHEBI:57694; formula C15H9O7, charge -1; SMILES O=c1c(O)c(-c2ccc(O)c(O)c2)oc2cc([O-])cc(O)c12
- S-adenosyl-L-methionine [S-adenosyl-L-methionine zwitterion]: CHEBI:59789; formula C15H23N6O5S, charge 1; SMILES C[S+](CC[C@H]([NH3+])C(=O)[O-])C[C@H]1O[C@@H](n2cnc3c(N)ncnc32)[C@H](O)[C@@H]1O
Right side:
- isorhamnetin [isorhamnetin(1−)]: CHEBI:144055; formula C16H11O7, charge -1; SMILES COc1cc(-c2oc3cc([O-])cc(O)c3c(=O)c2O)ccc1O
- S-adenosyl-L-homocysteine [S-adenosyl-L-homocysteine zwitterion]: CHEBI:57856; formula C14H20N6O5S, charge 0; SMILES Nc1ncnc2c1ncn2[C@@H]1O[C@H](CSCC[C@H]([NH3+])C(=O)[O-])[C@@H](O)[C@H]1O
- H(+) [hydron]: CHEBI:15378; formula H, charge 1; SMILES [H+]
Reaction SMILES (left to right): O=C1C(O)=C(C2=CC(O)=C(O)C=C2)OC2=C1C(O)=CC([O-])=C2.C[S+](CC[C@H]([NH3+])C(=O)[O-])C[C@H]1O[C@@H](N2C=NC3=C2N=CN=C3N)[C@H](O)[C@@H]1O>>COC1=C(O)C=CC(C2=C(O)C(=O)C3=C(C=C([O-])C=C3O)O2)=C1.NC1=NC=NC2=C1N=CN2[C@@H]1O[C@H](CSCC[C@H]([NH3+])C(=O)[O-])[C@@H](O)[C@H]1O.[H+]
Status: approved, chemically balanced.
Specific form of: a 3'-hydroxyflavone + S-adenosyl-L-methionine = a 3'-methoxyflavone + S-adenosyl-L-homocysteine + H(+) (RHEA:55332)

Enzymes curated in Swiss-Prot (6 proteins, 5 organisms):
- Arabidopsis thaliana (Mouse-ear cress): OMT1 (Q9FK25; experimental; PMID:10700397)
- Chrysosplenium americanum (American golden saxifrage): OMT1 (P59049; physiological direction left-to-right; experimental; PMID:9514654); OMT2 (Q42653; physiological direction left-to-right; experimental; PMID:9514654)
- Mentha piperita (Peppermint) (Mentha aquatica x Mentha spicata): OMT3 (Q6VMV9; physiological direction left-to-right; experimental; PMID:14697269)
- Pueraria montana var. lobata (Kudzu vine) (Pueraria lobata): OMT4 (A0A1L1Z440; physiological direction left-to-right; experimental; PMID:27458460)
- Solanum habrochaites (Wild tomato) (Lycopersicon hirsutum): MOMT1 (F2YTN4; physiological direction left-to-right; experimental; PMID:21343428)

Literature: PMID:23473981, PMID:16412485, PMID:14697269, PMID:9514654, PMID:27458460, PMID:21343428

Enzyme classification: EC 2.1.1.398, isoflavone 3'-O-methyltransferase
Gene Ontology function: GO:0102822 flavone 3'-O-methyltransferase activity
Cross-references: MetaCyc RXN-8262
Rhea entry RHEA:60944.
